Pathway figure: Redundant routes of glycolytic intermediates acquisition by cancer cells
Paper: Catabolic rewiring in cancer impacts dietary interventions. Christos Chinopoulos, et al. Commun Biol. 2026;9(NA). PMC12804764, F2
Text mining of the figure suggests these Homo sapiens genes: GLC1P, GALE, GALT, GAL

Caption: Glucose is derived from transporter-mediated uptake such as glucose transporters (GLUTs) and sodium-glucose transporters (SGLTs), macro-/micro-pinocytosis, endocytosis of glycoconjugates, and intracellular glycogenolysis/glycophagy. Galactose, fructose, and ribose converge on glycolysis via dedicated kinases. Frc fructose, Frc-1-P fructose-1-phosphate, Frc-6-P fructose-6-phosphate, Gal galactose, Gal-1-P galactose-1-phosphate, GALT galactose-1-phosphate uridyltransferase, GALE UDP-galactose 4-epimerase, Glc glucose, Glc-1-P glucose-1-phosphate, Glc-6-P glucose-6-phosphate, PPP pentose phosphate pathway, Ribose-5-P ribose-5-phosphate, UDP-Gal UDP-galactose, UDP-Glc UDP-glucose. Created in BioRender. Chinopoulos (2025) https://BioRender.com/b99p173
